Reaction: NADH (MNXM10) + benzoate (MNXM217) = heptanal (MNXM8711) + NAD(+) (MNXM8) + H2O (WATER)
Not balanced or not checked.
Compounds:
- NADH (MNXM10; chebi:57945), C21H27N7O14P2, charge -2, SMILES NC(=O)C1=CN([C@@H]2O[C@H](COP(=O)([O-])OP(=O)([O-])OC[C@H]3O[C@@H](N4C=NC5=C4N=CN=C5N)[C@H](O)[C@@H]3O)[C@@H](O)[C@H]2O)C=CC1
- benzoate (MNXM217; chebi:16150), C7H5O2, charge -1, SMILES O=C([O-])C1=CC=CC=C1
- heptanal (MNXM8711; chebi:34787), C7H14O, charge 0, SMILES CCCCCCC=O
- NAD(+) (MNXM8; chebi:57540), C21H26N7O14P2, charge -1, SMILES NC(=O)C1=CC=C[N+]([C@@H]2O[C@H](COP(=O)([O-])OP(=O)([O-])OC[C@H]3O[C@@H](N4C=NC5=C4N=CN=C5N)[C@H](O)[C@@H]3O)[C@@H](O)[C@H]2O)=C1
- H2O (WATER; mnx:WATER), H2O, charge 0, SMILES [H]O[H]

The same reaction in each source database:
- ModelSEED: H2O + NAD + Heptanal = NADH + 10 H+ + Benzoate

Names: aldehyde dehydrogenase [NAD(P)]; ALDEHYDE-DEHYDROGENASE-NADORNOP+-RXN.c.maizeexp.BENZOATE_CPD-7620_NAD_NADH; aldehyde dehydrogenase [NAD(P)(+)]
EC numbers: 1.2.1.5 (aldehyde dehydrogenase [NAD(P)(+)])
Source identifiers: ModelSEED rxn38036
MetaNetX MNXR182521
